# DNA ligase IV-XRCC4-PNK complex

Organism: Homo sapiens

## Subunits
DNA ligase 4 (LIG4, UniProt P49917), EC 6.5.1.1. Efficiently joins single-strand breaks in a double-stranded polydeoxynucleotide in an ATP-dependent reaction. Involved in DNA non-homologous end joining (NHEJ) required for double-strand break repair and V(D)J recombination. The LIG4-XRCC4 complex is responsible for the NHEJ ligation step, and XRCC4 enhances the joining activity of LIG4. Binding of the LIG4-XRCC4 complex to DNA ends is dependent on the assembly of the DNA-dependent protein kinase complex DNA-PK to these DNA ends.
Bifunctional polynucleotide phosphatase/kinase (PNKP, UniProt Q96T60), EC 3.1.3.32; 2.7.1.78. Plays a key role in the repair of DNA damage, functioning as part of both the non-homologous end-joining (NHEJ) and base excision repair (BER) pathways. Through its two catalytic activities, PNK ensures that DNA termini are compatible with extension and ligation by either removing 3'-phosphates from, or by phosphorylating 5'-hydroxyl groups on, the ribose sugar of the DNA backbone.
DNA repair protein XRCC4 (XRCC4, UniProt Q13426). Involved in DNA non-homologous end joining (NHEJ) required for double-strand break repair and V(D)J recombination. Binds to DNA and to DNA ligase IV (LIG4). The LIG4-XRCC4 complex is responsible for the NHEJ ligation step, and XRCC4 enhances the joining activity of LIG4. Binding of the LIG4-XRCC4 complex to DNA ends is dependent on the assembly of the DNA-dependent protein kinase complex DNA-PK to these DNA ends.